Salb-GEM: Transport, Outer Membrane
Organism: Streptomyces albus J1074
1 reaction.
The model file names no subsystems; reactions are grouped by the subsystem or pathway that their identifiers have in BiGG, VMH, KEGG or MetaCyc, so a group may be only a fragment of its pathway.

1. copper transport in via proton antiport
   Cu+ [extracellular] + H+ [cytoplasm] -> Cu+ [cytoplasm] + H+ [extracellular]
   Note: Transport reactions without gene associations to test for growth in draft model